dehydroevodiamine
Mus musculus, Comparative Toxicogenomics Database, MeSH C028633

Interactions in context:
- dehydroevodiamine inhibits the reaction [Lipopolysaccharides results in increased expression of NOS2 protein] (PMID 17109845)

Effects on cell and tissue processes:
- dehydroevodiamine inhibits the reaction [Lipopolysaccharides results in increased positive regulation of nitric oxide biosynthetic process], in Microglia, Cell Line (PMID 17109845)
